Text mining of the figure suggests these Homo sapiens genes: TNF, IL16, LTB, RELA, RELB

Caption: Overview of NF-κB activation pathways. In the canonical NF-κB activation pathway, which is stimulated by ligands such as tumor necrosis factor (TNF)-α, lipopolysaccharide (LPS), and interleukin (IL)-1β, IKKβ is responsible for the phosphorylation of IκBα, leading to its subsequent ubiquitination and degradation through the proteasome pathway. This allows for translocation of RelA/p50 to the nucleus, and the subsequent activation of transcription of genes important in innate immunity and protection from apoptosis. In the noncanonical (alternative) NF-κB activation pathway, which is activated through ligands such as lymphotoxin β (LTB), B cell–activating factor (BAFF), and CD40 ligand (CD40L), among others, NF-κB–inducing kinase (NIK)-dependent activation of IKKα leads to phoshorylation of p100, subsequent ubiquitination, and proteolytic processing to p52. This results in nuclear translocation of p52/RelB complexes, and activation of distinct transcriptional programs. For illustrative purposes, this is a simplified overview. Additional phosphorylation events are induced by IKK proteins, notably the phosphorylation of histone H3, CREB-binding protein, and silencing mediator of retinoic acid and thyroid hormone receptor by IKKα. Additional post-translational modifications of NF-κB members that include phosphorylation, ubiquitination and acetylation, function of transcriptional co-activators and repressors, and chromatin remodeling events are collectively important to shape the nature, strength, and duration of the NF-κB transcriptional response. While the canonical and noncanonical pathways are drawn separately for illustrative purposes, we point out that these pathways do not act independently. Both cooperative and inhibitory roles in reciprocal regulation have been reported, indicated by arrows (see References and for recent reviews).
Paper: Nuclear Factor κB, Airway Epithelium, and Asthma. Yvonne M. W. Janssen-Heininger, et al. Proc Am Thorac Soc. 2009 May 1;6(3):249-255. PMC2677399, Figure 2.
Pathway figure: Nuclear Factor KB, Airway Epithelium, and Asthma
